Protein: RASGRP3 (RAS guanyl releasing protein 3)
Species: Gallus gallus
Database: PhosphoSitePlus regulatory sites
Protein type: GEF; GEF, Ras
UniProt: Q5ZID9

Modified sites with a known effect (1):
- T133 phosphorylation: YDWMRRVtQRKKISK | function: activity, induced | PMID 15545601
